LFY regulon (part 4 of 4)
Arabidopsis thaliana, AGRIS AtRegNet

Regulator gene: AT5G61850, floral meristem identity control protein LEAFY (LFY)

- TRP1 (AT5G17990), tryptophan biosynthesis 1: direct
- EMB269 (AT5G18570), GTP1/OBG family protein: direct
- AT5G18661, uncharacterized protein: direct
- BMY3 (AT5G18670), beta-amylase 3: direct
- TLP11 (AT5G18680), tubby like protein 11: direct
- AGP25 (AT5G18690), arabinogalactan protein 25: direct
- Cpn60alpha2 (AT5G18820), TCP-1/cpn60 chaperonin family protein: direct
- SPL7 (AT5G18830), squamosa promoter binding protein-like 7: direct
- AT5G19030, RNA-binding (RRM/RBD/RNP motifs) family protein: direct
- AT5G19090, Heavy metal transport/detoxification superfamily protein: direct
- AT5G19175, Cysteine-rich protein: direct
- ECR1 (AT5G19180), E1 C-terminal related 1: direct
- ASP2 (AT5G19550), aspartate aminotransferase 2: direct
- ROPGEF10 (AT5G19560), ROP uanine nucleotide exchange factor 10: direct
- AT5G19720, Ribosomal protein L25/Gln-tRNA synthetase, anti-codon-binding domain-containing protein: direct
- AT5G19729: direct
- AT5G19930, integral membrane protein (Protein of unknown function DUF92, transmembrane): direct
- AT5G19940, Plastid-lipid associated protein PAP / fibrillin family protein: direct
- AT5G19950, tudor domain protein (DUF1767): direct
- NUDX19 (AT5G20070), nudix hydrolase homolog 19: direct
- AT5G20080, FAD/NAD(P)-binding oxidoreductase: direct
- HBP5 (AT5G20140), SOUL heme-binding family protein: direct
- SPX1 (AT5G20150), SPX domain-containing protein 1: direct
- AT5G20181: direct
- AT5G20190, Tetratricopeptide repeat (TPR)-like superfamily protein: direct
- AL5 (AT5G20510), alfin-like 5: direct
- WAV2 (AT5G20520), alpha/beta-Hydrolases superfamily protein: direct
- AGG3 (AT5G20635), guanine nucleotide-binding protein subunit gamma: direct
- AT5G20640, LURP-one-like protein (DUF567): direct
- SUS1 (AT5G20830), sucrose synthase 1: direct
- AT5G20840, Phosphoinositide phosphatase family protein: direct
- AT5G21060, Glyceraldehyde-3-phosphate dehydrogenase-like family protein: direct
- AT5G21070, Fe(3+) dicitrate transport system permease: direct
- AT5G21105, Plant L-ascorbate oxidase: direct
- AT5G21110: direct
- LARP1a (AT5G21160), LA RNA-binding protein: direct
- AKINBETA1 (AT5G21170), 5'-AMP-activated protein kinase beta-2 subunit protein: direct
- AT5G21950, alpha/beta-Hydrolases superfamily protein: direct
- AT5G21960, Integrase-type DNA-binding superfamily protein: direct
- AT5G22080, Chaperone DnaJ-domain superfamily protein: direct
- AT5G22090, FAF-like protein (DUF3049): direct
- AT5G22280, peptidyl-prolyl cis-trans isomerase G: direct
- NAC089 (AT5G22290), NAC domain containing protein 89: direct
- AT5G22355, Cysteine/Histidine-rich C1 domain family protein: direct
- VAMP714 (AT5G22360), vesicle-associated membrane protein 714: direct
- QQT1 (AT5G22370), P-loop containing nucleoside triphosphate hydrolases superfamily protein: direct
- AT5G22390, FANTASTIC four-like protein (DUF3049): direct
- AT5G22400, Rho GTPase activating protein with PAK-box/P21-Rho-binding domain-containing protein: direct
- ADT5 (AT5G22630), arogenate dehydratase 5: direct
- emb1211 (AT5G22640), MORN (Membrane Occupation and Recognition Nexus) repeat-containing protein: direct
- CSLA02 (AT5G22740), cellulose synthase-like A02: direct
- NF-YB13 (AT5G23090), nuclear factor Y, subunit B13: direct
- AT5G23100, MIZU-KUSSEI-like protein (Protein of unknown function, DUF617): direct
- SCPL34 (AT5G23210), serine carboxypeptidase-like 34: direct
- AT5G23280, TCP family transcription factor: direct
- PFD5 (AT5G23290), prefoldin 5: direct
- SIGE (AT5G24120), sigma factor E: direct
- AT5G24130, polypyrimidine tract-binding-like protein: direct
- AT5G24355, uncharacterized protein: direct
- IRE1-1 (AT5G24360), inositol requiring 1-1: direct
- AT5G24915, pseudo: direct
- COL4 (AT5G24930), zinc finger CONSTANS-like protein: direct
- AT5G25102: direct
- CIPK25 (AT5G25110), CBL-interacting protein kinase 25: direct
- ESE3 (AT5G25190), Integrase-type DNA-binding superfamily protein: direct
- AT5G25240, stress induced protein: direct
- FLOT1 (AT5G25250), SPFH/Band 7/PHB domain-containing membrane-associated protein family: direct
- AT5G26360, TCP-1/cpn60 chaperonin family protein: direct
- PWD (AT5G26570), chloroplastidic phosphoglucan, water dikinase (ATGWD3): direct
- AT5G26840, uncharacterized protein: direct
- AT5G26848: direct
- AT5G26850, Uncharacterized protein: direct
- TRM8 (AT5G26910), GPI-anchored adhesin-like protein: direct
- AT5G26912: direct
- SYP41 (AT5G26980), syntaxin of plants 41: direct
- AT5G26990, Drought-responsive family protein: direct
- AT5G27895, pseudo: direct
- AT5G27900, pseudo: direct
- AT5G27920, F-box family protein: direct
- AT5G27925, pseudo: direct
- LSH1 (AT5G28490), LIGHT-DEPENDENT SHORT HYPOCOTYLS-like protein (DUF640): direct
- AT5G28491, uncharacterized protein: direct
- AT5G28637, pseudo: direct
- AN3 (AT5G28640), SSXT family protein: direct
- MIR396b (AT5G35407), ncRNA: direct
- AT5G36210, alpha/beta-Hydrolases superfamily protein: direct
- CYP81D1 (AT5G36220), cytochrome p450 81d1: direct
- AT5G36223, pseudo: direct
- AT5G36860, pseudo: direct
- GSL09 (AT5G36870), glucan synthase-like 9: direct
- ARLA1A (AT5G37680), ADP-ribosylation factor-like A1A: direct
- AT5G37790, Protein kinase superfamily protein: direct
- AT5G38290, Peptidyl-tRNA hydrolase family protein: direct
- AT5G38300, homeobox Hox-B3-like protein: direct
- RBCS3B (AT5G38410), Ribulose bisphosphate carboxylase (small chain) family protein: direct
- RBCS2B (AT5G38420), Ribulose bisphosphate carboxylase (small chain) family protein: direct
- AT5G38510, Rhomboid-related intramembrane serine protease family protein: direct
- AT5G38520, alpha/beta-Hydrolases superfamily protein: direct
- TSBtype2 (AT5G38530), tryptophan synthase beta type 2: direct
- AT5G38540, Mannose-binding lectin superfamily protein: direct
- AUG5 (AT5G38880), HAUS augmin-like complex subunit: direct
- AT5G38890, Nucleic acid-binding, OB-fold-like protein: direct
- ABCB27 (AT5G39040), transporter associated with antigen processing protein 2: direct
- PMAT1 (AT5G39050), HXXXD-type acyl-transferase family protein: direct
- AT5G39060, pseudo: direct
- AT5G39581: direct
- AT5G39590, TLD-domain containing nucleolar protein: direct
- AT5G39600, 39S ribosomal protein: direct
- AT5G40800, uncharacterized protein: direct
- AT5G40810, Cytochrome C1 family: direct
- CLC-A (AT5G40890), chloride channel A: direct
- AT5G40910, Disease resistance protein (TIR-NBS-LRR class) family: direct
- AT5G41050, Pollen Ole e 1 allergen and extensin family protein: direct
- AT5G41060, DHHC-type zinc finger family protein: direct
- NAC095 (AT5G41090), NAC domain containing protein 95: direct
- AT5G41100, hydroxyproline-rich glycoprotein family protein: direct
- AT5G41390, PLAC8 family protein: direct
- AT5G41400, RING/U-box superfamily protein: direct
- AT5G41401, uncharacterized protein: direct
- AT5G42430, F-box and associated interaction domains-containing protein: direct
- AT5G42440, Protein kinase superfamily protein: direct
- AT5G42450, Pentatricopeptide repeat (PPR) superfamily protein: direct
- AT5G42510, Disease resistance-responsive (dirigent-like protein) family protein: direct
- BPC6 (AT5G42520), basic pentacysteine 6: direct
- AT5G42530, uncharacterized protein: direct
- AT5G42740, Sugar isomerase (SIS) family protein: direct
- BKI1 (AT5G42750), BRI1 kinase inhibitor 1: direct
- AT5G42760, Leucine carboxyl methyltransferase: direct
- AT5G42770, Maf-like protein: direct
- HB27 (AT5G42780), homeobox protein 27: direct
- WRKY49 (AT5G43290), WRKY DNA-binding protein 49: direct
- GDPD3 (AT5G43300), PLC-like phosphodiesterases superfamily protein: direct
- APS4 (AT5G43780), Pseudouridine synthase/archaeosine transglycosylase-like family protein: direct
- AT5G43790, Pentatricopeptide repeat (PPR) superfamily protein: direct
- AGO10 (AT5G43810), Stabilizer of iron transporter SufD / Polynucleotidyl transferase: direct
- AT5G43830, aluminum induced protein with YGL and LRDR motifs: direct
- AT5G43930, Transducin family protein / WD-40 repeat family protein: direct
- FLS6 (AT5G43935), flavonol synthase 6: direct
- HOT5 (AT5G43940), GroES-like zinc-binding dehydrogenase family protein: direct
- AT5G43950, vacuolar protein sorting-associated protein (DUF946): direct
- AT5G43960, Nuclear transport factor 2 (NTF2) family protein with RNA binding (RRM-RBD-RNP motifs) domain-containing protein: direct
- AT5G44060, embryo sac development arrest protein: direct
- AT5G44065, uncharacterized protein: direct
- ABCI21 (AT5G44110), P-loop containing nucleoside triphosphate hydrolases superfamily protein: direct
- AT5G44585, uncharacterized protein: direct
- AT5G44590, S-adenosyl-L-methionine-dependent methyltransferases superfamily protein: direct
- AT5G44980, F-box/RNI-like/FBD-like domains-containing protein: direct
- DSS1(V) (AT5G45010), DSS1 homolog on chromosome V: direct
- AT5G45020, Glutathione S-transferase family protein: direct
- CYTC6A (AT5G45040), Cytochrome c: direct
- TTR1 (AT5G45050), Disease resistance protein (TIR-NBS-LRR class): direct
- BRG1 (AT5G45100), SBP (S-ribonuclease binding protein) family protein: direct
- AT5G45170, Haloacid dehalogenase-like hydrolase (HAD) superfamily protein: direct
- MEE62 (AT5G45800), Leucine-rich repeat protein kinase family protein: direct
- CIPK19 (AT5G45810), CBL-interacting protein kinase 19: direct
- NUDT11 (AT5G45940), nudix hydrolase homolog 11: direct
- AT5G45950, GDSL-like Lipase/Acylhydrolase superfamily protein: direct
- AT5G46380, Serine/Threonine-kinase, putative (DUF1296): direct
- AT5G46390, Peptidase S41 family protein: direct
- PRP39-2 (AT5G46400), Tetratricopeptide repeat (TPR)-like superfamily protein: direct
- AT5G46680, Pentatricopeptide repeat (PPR-like) superfamily protein: direct
- bHLH071 (AT5G46690), beta HLH protein 71: direct
- MYC3 (AT5G46760), Basic helix-loop-helix (bHLH) DNA-binding family protein: direct
- AT5G46780, VQ motif-containing protein: direct
- AT5G46910, Transcription factor jumonji (jmj) family protein / zinc finger (C5HC2 type) family protein: direct
- ERF2 (AT5G47220), ethylene responsive element binding factor 2: direct
- AT5G47225, pseudo: direct
- AT5G47229, uncharacterized protein: direct
- ERF5 (AT5G47230), ethylene responsive element binding factor 5: direct
- NUDT8 (AT5G47240), nudix hydrolase homolog 8: direct
- AT5G47380, electron transporter, putative (Protein of unknown function, DUF547): direct
- AT5G47390, myb-like transcription factor family protein: direct
- PME5 (AT5G47500), Pectin lyase-like superfamily protein: direct
- AT5G47510, Sec14p-like phosphatidylinositol transfer family protein: direct
- AT5G47550, Cystatin/monellin superfamily protein: direct
- TDT (AT5G47560), tonoplast dicarboxylate transporter: direct
- AT5G47635, Pollen Ole e 1 allergen and extensin family protein: direct
- NF-YB2 (AT5G47640), nuclear factor Y, subunit B2: direct
- OBE2 (AT5G48160), potyvirus VPg interacting protein (DUF1423): direct
- SLY2 (AT5G48170), F-box family protein: direct
- AT5G48175, uncharacterized protein: direct
- NSP5 (AT5G48180), nitrile specifier protein 5: direct
- ATSDI1 (AT5G48850), Tetratricopeptide repeat (TPR)-like superfamily protein: direct
- AT5G48860, uncharacterized protein: direct
- AT5G49280, hydroxyproline-rich glycoprotein family protein: direct
- MYB111 (AT5G49330), myb domain protein 111: direct
- AT5G49334: direct
- PFD3 (AT5G49510), prefoldin 3: direct
- WRKY48 (AT5G49520), WRKY DNA-binding protein 48: direct
- AT5G49700, Putative AT-hook DNA-binding family protein: direct
- AT5G49710, RING finger protein: direct
- AT5G49760, Leucine-rich repeat protein kinase family protein: direct
- CLC-C (AT5G49890), chloride channel C: direct
- AT5G49900, Beta-glucosidase, GBA2 type family protein: direct
- PPOX (AT5G49970), pyridoxin (pyrodoxamine) 5'-phosphate oxidase: direct
- AFB5 (AT5G49980), auxin F-box protein 5: direct
- UBC27 (AT5G50870), ubiquitin-conjugating enzyme 27: direct
- CLPC1 (AT5G50920), CLPC homologue 1: direct
- AT5G50930, Histone superfamily protein: direct
- AT5G51105, ECA1 gametogenesis family protein (DUF1278): direct
- AT5G51110, Transcriptional coactivator/pterin dehydratase: direct
- PABN1 (AT5G51120), polyadenylate-binding protein 1: direct
- CPSF160 (AT5G51660), cleavage and polyadenylation specificity factor 160: direct
- PGM (AT5G51820), phosphoglucomutase: direct
- AT5G51830, pfkB-like carbohydrate kinase family protein: direct
- AT5G51910, TCP family transcription factor: direct
- AT5G51920, Pyridoxal phosphate (PLP)-dependent transferases superfamily protein: direct
- AT5G51980, Transducin/WD40 repeat-like superfamily protein: direct
- IMPA-8 (AT5G52000), importin alpha isoform 8: direct
- AT5G52010, C2H2-like zinc finger protein: direct
- AT5G52070, Agenet domain-containing protein: direct
- AT5G52080, F-box associated ubiquitination effector family protein: direct
- AT5G52850, Pentatricopeptide repeat (PPR) superfamily protein: direct
- ABCG8 (AT5G52860), ABC-2 type transporter family protein: direct
- AT5G53150, DnaJ heat shock amino-terminal domain protein: direct
- RCAR3 (AT5G53160), regulatory components of ABA receptor 3: direct
- UBC10 (AT5G53300), ubiquitin-conjugating enzyme 10: direct
- AT5G53310, myosin heavy chain-like protein: direct
- AT5G53500, Transducin/WD40 repeat-like superfamily protein: direct
- AT5G53720, RNA-binding (RRM/RBD/RNP motifs) family protein: direct
- AT5G54580, RNA-binding (RRM/RBD/RNP motifs) family protein: direct
- AT5G54585, uncharacterized protein: direct
- AT5G54630, zinc finger protein-like protein: direct
- RAT5 (AT5G54640), Histone superfamily protein: direct
- ATK3 (AT5G54670), kinesin 3: direct
- G18F (AT5G54730), autophagy 18 F-like protein: direct
- SESA5 (AT5G54740), seed storage albumin 5: direct
- AT5G55110, Stigma-specific Stig1 family protein: direct
- VTC5 (AT5G55120), GDP-L-galactose phosphorylase VITAMIN C DEFECTIVE 5 (VTC5): direct
- UBC30 (AT5G56150), ubiquitin-conjugating enzyme 30: direct
- AT5G56160, Sec14p-like phosphatidylinositol transfer family protein: direct
- WIP2 (AT5G56210), WPP domain interacting protein 2: direct
- AT5G56220, P-loop containing nucleoside triphosphate hydrolases superfamily protein: direct
- PRA1.G2 (AT5G56230), prenylated RAB acceptor 1.G2: direct
- HAP8 (AT5G56250), hapless 8: direct
- AT5G56260, Ribonuclease E inhibitor RraA/Dimethylmenaquinone methyltransferase: direct
- WRKY2 (AT5G56270), WRKY DNA-binding protein 2: direct
- PFK7 (AT5G56630), phosphofructokinase 7: direct
- AT5G56880, uncharacterized protein: direct
- AT5G56890, Protein kinase superfamily protein: direct
- AT5G57080, uncharacterized protein: direct
- EIR1 (AT5G57090), Auxin efflux carrier family protein: direct
- AT5G57123, uncharacterized protein: direct
- AT5G57130, Clp amino terminal domain-containing protein: direct
- PAP28 (AT5G57140), purple acid phosphatase 28: direct
- AT5G57340, ras guanine nucleotide exchange factor Q-like protein: direct
- AT5G57345, uncharacterized protein: direct
- XTH13 (AT5G57540), xyloglucan endotransglucosylase/hydrolase 13: direct
- AT5G57567, GCK domain protein: direct
- AT5G57580, Calmodulin-binding protein: direct
- BIO1 (AT5G57590), adenosylmethionine-8-amino-7-oxononanoate transaminase: direct
- COL5 (AT5G57660), CONSTANS-like 5: direct
- eIFiso4G1 (AT5G57870), MIF4G domain-containing protein / MA3 domain-containing protein: direct
- MPS1 (AT5G57880), multipolar spindle 1: direct
- AT5G57910, ribosomal RNA small subunit methyltransferase G: direct
- ENODL10 (AT5G57920), early nodulin-like protein 10: direct
- TIL (AT5G58070), temperature-induced lipocalin: direct
- AT5G58090, O-Glycosyl hydrolases family 17 protein: direct
- AT5G58100, uncharacterized protein: direct
- EOL2 (AT5G58550), ETO1-like 2: direct
- FOLK (AT5G58560), Phosphatidate cytidylyltransferase family protein: direct
- ATL63 (AT5G58580), TOXICOS EN LEVADURA 63: direct
- RANBP1 (AT5G58590), RAN binding protein 1: direct
- ftsh9 (AT5G58870), FTSH protease 9: direct
- AT5G58880, LRR protein: direct
- AT5G59080, uncharacterized protein: direct
- AT5G59140, BTB/POZ domain-containing protein: direct
- RABA2D (AT5G59150), RAB GTPase homolog A2D: direct
- TOPP2 (AT5G59160), type one serine/threonine protein phosphatase 2: direct
- AT5G59210, myosin heavy chain-like protein: direct
- HAI1 (AT5G59220), PP2C protein (Clade A protein phosphatases type 2C): direct
- ORP3C (AT5G59420), OSBP(oxysterol binding protein)-related protein 3C: direct
- TRP1 (AT5G59430), telomeric repeat binding protein 1: direct
- MIR172e (AT5G59505), ncRNA: direct
- RTFL5 (AT5G59510), ROTUNDIFOLIA like 5: direct
- AT5G59662, ncRNA: direct
- AT5G59670, Leucine-rich repeat protein kinase family protein: direct
- AT5G59680, Leucine-rich repeat protein kinase family protein: direct
- AT5G59700, Protein kinase superfamily protein: direct
- VIP2 (AT5G59710), VIRE2 interacting protein 2: direct
- MYB59 (AT5G59780), myb domain protein 59: direct
- AT5G59790, UPSTREAM OF FLC protein (DUF966): direct
- AT5G60150, uncharacterized protein: direct
- AT5G60160, Zn-dependent exopeptidases superfamily protein: direct
- PDIL1-4 (AT5G60640), PDI-like 1-4: direct
- AT5G60680, transcription initiation factor TFIID subunit (Protein of unknown function, DUF584): direct
- AT5G60840, uncharacterized protein: direct
- OBP4 (AT5G60850), OBF binding protein 4: direct
- RABA1f (AT5G60860), RAB GTPase homolog A1F: direct
- PIF7 (AT5G61270), phytochrome-interacting factor7: direct
- AT5G61370, Pentatricopeptide repeat (PPR) superfamily protein: direct
- TOC1 (AT5G61380), CCT motif -containing response regulator protein: direct
- MYB28 (AT5G61420), myb domain protein 28: direct
- LFY (AT5G61850), floral meristem identity control protein LEAFY (LFY): direct
- AT5G61865, uncharacterized protein: direct
- ML1 (AT5G61960), MEI2-like protein 1: direct
- AT5G61970, signal recognition particle-related / SRP-like protein: direct
- AT5G61990, Pentatricopeptide repeat (PPR) superfamily protein: direct
- AT5G61997, uncharacterized protein: direct
- SLK2 (AT5G62090), SEUSS-like 2: direct
- BAG2 (AT5G62100), BCL-2-associated athanogene 2: direct
- AT5G62140, ATP-dependent Clp protease ATP-binding subunit: direct
- AT5G62150, peptidoglycan-binding LysM domain-containing protein: direct
- TRM25 (AT5G62170), LOW protein: M-phase inducer phosphatase-like protein: direct
- ERL1 (AT5G62230), ERECTA-like 1: direct
- GCD1 (AT5G62270), ribosomal protein L20: direct
- AT5G62280, DUF1442 family protein (DUF1442): direct
- AT5G62420, NAD(P)-linked oxidoreductase superfamily protein: direct
- CDF1 (AT5G62430), cycling DOF factor 1: direct
- AT5G62460, RING/FYVE/PHD zinc finger superfamily protein: direct
- MYB96 (AT5G62470), myb domain protein 96: direct
- ALDH12A1 (AT5G62530), aldehyde dehydrogenase 12A1: direct
- UBC3 (AT5G62540), ubiquitin-conjugating enzyme 3: direct
- AT5G62660, F-box and associated interaction domains-containing protein: direct
- HA11 (AT5G62670), H[+]-ATPase 11: direct
- GTR2 (AT5G62680), Major facilitator superfamily protein: direct
- AT5G62710, Leucine-rich repeat protein kinase family protein: direct
- AT5G62720, Integral membrane HPP family protein: direct
- AT5G62860, F-box associated ubiquitination effector family protein: direct
- RAC10 (AT5G62880), RAC-like 10: direct
- AT5G62950, RNA polymerase II, Rpb4, core protein: direct
- AT5G62960, UDP-N-acetylglucosamine-N-acetylmuramyl-pyrophosphoryl-undecaprenol N-acetylglucosamine protein: direct
- AT5G63120, P-loop containing nucleoside triphosphate hydrolases superfamily protein: direct
- AT5G63145, tRNA-Thr: direct
- AT5G63150, uncharacterized protein: direct
- AT5G63410, Leucine-rich repeat protein kinase family protein: direct
- emb2746 (AT5G63420), RNA-metabolising metallo-beta-lactamase family protein: direct
- AT5G63460, SAP domain-containing protein: direct
- NF-YC4 (AT5G63470), nuclear factor Y, subunit C4: direct
- AT5G63480, mediator of RNA polymerase II transcription subunit: direct
- AT5G63490, CBS / octicosapeptide/Phox/Bemp1 (PB1) domains-containing protein: direct
- AT5G63500, transmembrane protein, putative (DUF 3339): direct
- CDKE;1 (AT5G63610), cyclin-dependent kinase E;1: direct
- AT5G63620, GroES-like zinc-binding alcohol dehydrogenase family protein: direct
- ARI13 (AT5G63750), RING/U-box superfamily protein: direct
- ARI15 (AT5G63760), RING/U-box superfamily protein: direct
- PP7 (AT5G63870), serine/threonine phosphatase 7: direct
- VPS20.1 (AT5G63880), SNF7 family protein: direct
- AT5G64110, Peroxidase superfamily protein: direct
- EXL2 (AT5G64260), EXORDIUM like 2: direct
- AT5G64270, splicing factor: direct
- NPH3 (AT5G64330), Phototropic-responsive NPH3 family protein: direct
- SAC51 (AT5G64340), transcription factor SAC51: direct
- FKBP12 (AT5G64350), FK506-binding protein 12: direct
- CESA6 (AT5G64740), cellulose synthase 6: direct
- AT5G64855, tRNA-Leu: direct
- DPE1 (AT5G64860), disproportionating enzyme: direct
- AT5G64910, Serine/Threonine-kinase: direct
- AT5G65040, senescence-associated family protein (DUF581): direct
- AGL31 (AT5G65050), AGAMOUS-like 31: direct
- MAF3 (AT5G65060), K-box region and MADS-box transcription factor family protein: direct
- MAF4 (AT5G65070), K-box region and MADS-box transcription factor family protein: direct
- AT5G65305, tRNA-Met: direct
- HB25 (AT5G65410), homeobox protein 25: direct
- CYCD4;1 (AT5G65420), CYCLIN D4;1: direct
- KAC2 (AT5G65460), kinesin like protein for actin based chloroplast movement 2: direct
- AT5G65470, O-fucosyltransferase family protein: direct
- AT5G65590, Dof-type zinc finger DNA-binding family protein: direct
- HSL2 (AT5G65710), HAESA-like 2: direct
- NFS1 (AT5G65720), nitrogen fixation S (NIFS)-like 1: direct
- XTH6 (AT5G65730), xyloglucan endotransglucosylase/hydrolase 6: direct
- AT5G65740, zinc ion binding protein: direct
- AT5G66310, ATP binding microtubule motor family protein: direct
- AT5G66330, Leucine-rich repeat (LRR) family protein: direct
- AT5G66340, uncharacterized protein: direct
- AT5G66440, tRNA-methyltransferase non-catalytic subunit trm6MTase subunit: direct
- LPPepsilon2 (AT5G66450), Phosphatidic acid phosphatase (PAP2) family protein: direct
- AT5G66540, U3 small nucleolar ribonucleoprotein: direct
- AT5G66550, Maf-like protein: direct
- PSBO1 (AT5G66570), PS II oxygen-evolving complex 1: direct
- AT5G66580, uncharacterized protein: direct
- AT5G66590, CAP (Cysteine-rich secretory proteins, Antigen 5, and Pathogenesis-related 1 protein) superfamily protein: direct
- AT5G66658, uncharacterized protein: direct
- UGT72E2 (AT5G66690), UDP-Glycosyltransferase superfamily protein: direct
- HB53 (AT5G66700), homeobox 53: direct
- IDD1 (AT5G66730), C2H2-like zinc finger protein: direct
- AT5G66740, spindle assembly abnormal protein (DUF620): direct
- CHR1 (AT5G66750), chromatin remodeling 1: direct
- AT5G66780, late embryogenesis abundant protein: direct
- AT5G66790, Protein kinase superfamily protein: direct
- AT5G66840, SAP domain-containing protein: direct
- MAPKKK5 (AT5G66850), mitogen-activated protein kinase kinase kinase 5: direct
- AT5G66860, Ribosomal protein L25/Gln-tRNA synthetase, anti-codon-binding domain-containing protein: direct
- AT5G66940, Dof-type zinc finger DNA-binding family protein: direct
- AT5G66950, Pyridoxal phosphate (PLP)-dependent transferases superfamily protein: direct
- AT5G67140, F-box/RNI-like superfamily protein: direct
- AT5G67150, HXXXD-type acyl-transferase family protein: direct
- CYCD3;2 (AT5G67260), CYCLIN D3;2: direct
- EB1C (AT5G67270), end binding protein 1C: direct
- LBD37 (AT5G67420), LOB domain-containing protein 37: direct
- AT5G67430, Acyl-CoA N-acyltransferases (NAT) superfamily protein: direct

Targets with both effects (275):
- AP1 (AT1G69120), K-box region and MADS-box transcription factor family protein: direct, Wagner et al. 1999, PMID 10417387
- bZIP (AT1G68880), basic leucine-zipper 8: direct, William et al. 2004, PMID 14736918
- AT5G49770, Leucine-rich repeat protein kinase family protein: direct, William et al. 2004, PMID 14736918
- AP3 (AT3G54340), K-box region and MADS-box transcription factor family protein: direct, Lamb et al. 2002, PMID 11959818
- AG (AT4G18960), K-box region and MADS-box transcription factor family protein: direct, Lohmann et al. 2001, PMID 11440721
- HFR1 (AT1G02340), basic helix-loop-helix (bHLH) DNA-binding superfamily protein: direct
- GRXS13 (AT1G03850), Glutaredoxin family protein: direct
- AT1G05770, Mannose-binding lectin superfamily protein: direct
- DGL (AT1G05800), alpha/beta-Hydrolases superfamily protein: direct
- AT1G05990, EF hand calcium-binding protein family: direct
- AT1G06990, GDSL-like Lipase/Acylhydrolase superfamily protein: direct
- AT1G07460, Concanavalin A-like lectin family protein: direct
- TRFL2 (AT1G07540), TRF-like 2: direct
- PGSIP5 (AT1G08990), plant glycogenin-like starch initiation protein 5: direct
- RAS1 (AT1G09950), RESPONSE TO ABA AND SALT 1: direct
- AT1G12190, F-box and associated interaction domains-containing protein: direct
- AT1G14930, Polyketide cyclase/dehydrase and lipid transport superfamily protein: direct
- AT1G17150, Pectin lyase-like superfamily protein: direct
- AT1G17390, pseudo: direct
- AT1G17545, Protein phosphatase 2C family protein: direct
- PGDH (AT1G17745), D-3-phosphoglycerate dehydrogenase: direct
- AT1G17900, pseudo: direct
- RABA6b (AT1G18200), Rab GTPase-like A1I protein: direct
- PUP9 (AT1G18220), purine permease 9: direct
- MYB51 (AT1G18570), myb domain protein 51: direct
- AT1G20290, SWI-SNF-related chromatin binding protein: direct
- IGMT2 (AT1G21120), O-methyltransferase family protein: direct
- IGMT4 (AT1G21130), O-methyltransferase family protein: direct
- emb2170 (AT1G21390), embryo defective 2170: direct
- AT1G23700, Protein kinase superfamily protein: direct
- SEP3 (AT1G24260), K-box region and MADS-box transcription factor family protein: direct
- AT1G24600, uncharacterized protein: direct
- AT1G24640, pseudo: direct
- UMAMIT24 (AT1G25270), nodulin MtN21 /EamA-like transporter family protein: direct
- STZ (AT1G27730), salt tolerance zinc finger: direct
- RSL4 (AT1G27740), root hair defective 6-like 4: direct
- CYP705A24 (AT1G28430), cytochrome P450, family 705, subfamily A, polypeptide 24: direct
- AT1G28630, transcriptional regulator EFH1-like protein: direct
- SAUR63 (AT1G29440), SAUR-like auxin-responsive protein family: direct
- AT1G29450, SAUR-like auxin-responsive protein family: direct
- AT1G29460, SAUR-like auxin-responsive protein family: direct
- AT1G30350, Pectin lyase-like superfamily protein: direct
- AT1G32780, GroES-like zinc-binding dehydrogenase family protein: direct
- AT1G33600, Leucine-rich repeat (LRR) family protein: direct
- HOS10 (AT1G35515), high response to osmotic stress 10: direct
- PUM9 (AT1G35730), pumilio 9: direct
- AT1G48095, nucleic acid-binding/zinc ion-binding protein: direct
- AT1G49450, Transducin/WD40 repeat-like superfamily protein: direct
- AT1G50160, ribonuclease H superfamily polynucleotidyl transferase: direct
- AT1G52560, HSP20-like chaperones superfamily protein: direct
- AT1G52800, 2-oxoglutarate (2OG) and Fe(II)-dependent oxygenase superfamily protein: direct
- AT1G52900, Toll-Interleukin-Resistance (TIR) domain family protein: direct
- NAC1 (AT1G56010), NAC domain containing protein 1: direct
- AT1G56030, RING/U-box protein: direct
- RLP9 (AT1G58190), receptor like protein 9: direct
- EMB1674 (AT1G58210), EMBRYO DEFECTIVE protein: direct
- ARR3 (AT1G59940), response regulator 3: direct
- AT1G59950, NAD(P)-linked oxidoreductase superfamily protein: direct
- AT1G60020, pseudo: direct
- GPT2 (AT1G61800), glucose-6-phosphate/phosphate translocator 2: direct
- CYP86A7 (AT1G63710), cytochrome P450, family 86, subfamily A, polypeptide 7: direct
- AT1G64820, MATE efflux family protein: direct
- AT1G66490, F-box and associated interaction domains-containing protein: direct
- AT1G67920, uncharacterized protein: direct
- AT1G68380, Core-2/I-branching beta-1,6-N-acetylglucosaminyltransferase family protein: direct
- AT1G68500, uncharacterized protein: direct
- LBD42 (AT1G68510), LOB domain-containing protein 42: direct
- WRKY36 (AT1G69810), WRKY DNA-binding protein 36: direct
- NRT1.7 (AT1G69870), nitrate transporter 1.7: direct
- A/N-InvF (AT1G72000), Plant neutral invertase family protein: direct
- AT1G72080, uncharacterized protein: direct
- AT1G72200, RING/U-box superfamily protein: direct
- AT1G76590, PLATZ transcription factor family protein: direct
- AT1G77730, Pleckstrin homology (PH) domain superfamily protein: direct
- AT1G77780, Glycosyl hydrolase superfamily protein: direct
- NCED9 (AT1G78390), nine-cis-epoxycarotenoid dioxygenase 9: direct
- AT1G78400, Pectin lyase-like superfamily protein: direct
- AT1G79620, Leucine-rich repeat protein kinase family protein: direct
- CBSX4 (AT1G80090), Cystathionine beta-synthase (CBS) family protein: direct
- GA3OX2 (AT1G80340), gibberellin 3-oxidase 2: direct
- CCR2 (AT1G80820), cinnamoyl coa reductase: direct
- WRKY40 (AT1G80840), WRKY DNA-binding protein 40: direct
- GSTF3 (AT2G02930), glutathione S-transferase F3: direct
- AT2G03540, pseudo: direct
- MRH6 (AT2G03720), Adenine nucleotide alpha hydrolases-like superfamily protein: direct
- AT2G11270, citrate synthase-like protein: direct
- AT2G15070, pseudo: direct
- AT2G17660, RPM1-interacting protein 4 (RIN4) family protein: direct
- AT2G17740, Cysteine/Histidine-rich C1 domain family protein: direct
- AT2G18200, uncharacterized protein: direct
- AT2G18210, uncharacterized protein: direct
- SYP112 (AT2G18260), syntaxin of plants 112: direct
- AT2G18540, RmlC-like cupins superfamily protein: direct
- VEL2 (AT2G18880), vernalization5/VIN3-like protein: direct
- AT2G19630, F-box and associated interaction domains-containing protein: direct
- AT2G19840, pseudo: direct
- AT2G21310, pseudo: direct
- AT2G22030, Galactose oxidase/kelch repeat superfamily protein: direct
- RABH1d (AT2G22290), RAB GTPase homolog H1D: direct
- AT2G22340, uncharacterized protein: direct
- AT2G22590, UDP-Glycosyltransferase superfamily protein: direct
- ICK1 (AT2G23430), Cyclin-dependent kinase inhibitor family protein: direct
- RLP21 (AT2G25470), receptor like protein 21: direct
- AT2G25735, uncharacterized protein: direct
- ABCG31 (AT2G29940), pleiotropic drug resistance 3: direct
- AT2G30430, uncharacterized protein: direct
- ARI11 (AT2G31780), RING/U-box superfamily protein: direct
- AT2G33350, CCT motif family protein: direct
- UGT73C1 (AT2G36750), UDP-glucosyl transferase 73C1: direct
- RAX2 (AT2G36890), Duplicated homeodomain-like superfamily protein: direct
- AT2G37580, RING/U-box superfamily protein: direct
- AT2G39240, RNA polymerase I specific transcription initiation factor RRN3 protein: direct
- SNZ (AT2G39250), Integrase-type DNA-binding superfamily protein: direct
- M17 (AT2G41260), glycine-rich protein / late embryogenesis abundant protein (M17): direct
- AT2G41380, S-adenosyl-L-methionine-dependent methyltransferases superfamily protein: direct
- AT2G42180, cotton fiber protein: direct
- ASL15 (AT2G42440), Lateral organ boundaries (LOB) domain family protein: direct
- COR15B (AT2G42530), cold regulated 15b: direct
- IBH1 (AT2G43060), ILI1 binding bHLH 1: direct
- AT2G43390, uncharacterized protein: direct
- BGLU17 (AT2G44480), beta glucosidase 17: direct
- GH9B12 (AT2G44570), glycosyl hydrolase 9B12: direct
- SPX3 (AT2G45130), SPX domain protein 3: direct
- AT2G46360, uncharacterized protein: direct
- AT2G46850, Protein kinase superfamily protein: direct
- AT2G47560, RING/U-box superfamily protein: direct
- AT3G01250, uncharacterized protein: direct
- AT3G01260, Galactose mutarotase-like superfamily protein: direct
- CA1 (AT3G01500), carbonic anhydrase 1: direct
- GSTF11 (AT3G03190), glutathione S-transferase F11: direct
- NAC045 (AT3G03200), NAC domain containing protein 45: direct
- AT3G06630, protein kinase family protein: direct
- AT3G08810, Galactose oxidase/kelch repeat superfamily protein: direct
- AT3G08980, Peptidase S24/S26A/S26B/S26C family protein: direct
- RABA4D (AT3G12160), RAB GTPase homolog A4D: direct
- AT3G12840, F-box/FBD-like domain protein: direct
- AT3G12850, COP9 signalosome complex-related / CSN complex-like protein: direct
- AT3G13950, ankyrin: direct
- AT3G14060, uncharacterized protein: direct
- CYP72A14 (AT3G14680), cytochrome P450, family 72, subfamily A, polypeptide 14: direct
- AT3G14710, RNI-like superfamily protein: direct
- AT3G14820, GDSL-like Lipase/Acylhydrolase superfamily protein: direct
- AT3G14880, transcription factor-like protein: direct
- NAC3 (AT3G15500), NAC domain containing protein 3: direct
- AT3G16580, F-box and associated interaction domains-containing protein: direct
- EMB2743 (AT3G20400), F-box associated ubiquitination effector family protein: direct
- AT3G20710, F-box family protein: direct
- AT3G22142, Bifunctional inhibitor/lipid-transfer protein/seed storage 2S albumin superfamily protein: direct
- HSFA6B (AT3G22830), heat shock transcription factor A6B: direct
- CML11 (AT3G22930), calmodulin-like 11: direct
- ESE1 (AT3G23220), Integrase-type DNA-binding superfamily protein: direct
- CYP71B17 (AT3G26160), cytochrome P450, family 71, subfamily B, polypeptide 17: direct
- CYP71B3 (AT3G26220), cytochrome P450, family 71, subfamily B, polypeptide 3: direct
- CYP71B24 (AT3G26230), cytochrome P450, family 71, subfamily B, polypeptide 24: direct
- UMAMIT47 (AT3G28080), nodulin MtN21 /EamA-like transporter family protein: direct
- AT3G43110, uncharacterized protein: direct
- AT3G43120, SAUR-like auxin-responsive protein family: direct
- EXLA3 (AT3G45960), expansin-like A3: direct
- MYB48 (AT3G46130), myb domain protein 48: direct
- AT3G48370, pseudo: direct
- AT3G50570, hydroxyproline-rich glycoprotein family protein: direct
- LTP12 (AT3G51590), lipid transfer protein 12: direct
- AT3G51710, D-mannose binding lectin protein with Apple-like carbohydrate-binding domain-containing protein: direct
- AT3G53960, Major facilitator superfamily protein: direct
- AT3G57540, Remorin family protein: direct
- AT3G58080: direct
- AT3G59440, Calcium-binding EF-hand family protein: direct
- BGLU27 (AT3G60120), beta glucosidase 27: direct
- AT3G63020, hypothetical protein (DUF3049): direct
- AT4G01490, pseudo: direct
- AT4G03290, EF hand calcium-binding protein family: direct
- AT4G05030, Copper transport protein family: direct
- GILT (AT4G12960), Gamma interferon responsive lysosomal thiol (GILT) reductase family protein: direct
- AT4G13790, SAUR-like auxin-responsive protein family: direct
- ACD6 (AT4G14400), ankyrin repeat family protein: direct
- AT4G14530, agamous-like MADS-box protein: direct
- BBX9 (AT4G15250), B-box type zinc finger protein with CCT domain-containing protein: direct
- PPDK (AT4G15530), pyruvate orthophosphate dikinase: direct
- CSLA01 (AT4G16590), cellulose synthase-like A01: direct
- PLA-I{beta]2 (AT4G16820), alpha/beta-Hydrolases superfamily protein: direct
- AT4G17410, DWNN domain, a CCHC-type zinc finger: direct
- AT4G18280, glycine-rich cell wall protein-like protein: direct
- AT4G18970, GDSL-like Lipase/Acylhydrolase superfamily protein: direct
- AT4G19530, disease resistance protein (TIR-NBS-LRR class) family: direct
- AT4G21950, uncharacterized protein: direct
- CRK16 (AT4G23240), cysteine-rich RLK (RECEPTOR-like protein kinase) 16: direct
- AT4G23520, Cysteine proteinases superfamily protein: direct
- TRE1 (AT4G24040), trehalase 1: direct
- AT4G24350, Phosphorylase superfamily protein: direct
- UMAMIT16-psi (AT4G24980), nodulin MtN21 /EamA-like transporter family protein: direct
- GA20OX1 (AT4G25420), 2-oxoglutarate (2OG) and Fe(II)-dependent oxygenase superfamily protein: direct
- TRM23 (AT4G25430), uncharacterized protein: direct
- FWA (AT4G25530), FLOWERING WAGENINGEN: direct
- VATG3 (AT4G25950), vacuolar ATP synthase G3: direct
- AT4G26950, senescence regulator (Protein of unknown function, DUF584): direct
- AT4G27980, trichohyalin-like protein (DUF3444): direct
- AT4G28085, uncharacterized protein: direct
- sks10 (AT4G28090), SKU5 similar 10: direct
- MYB41 (AT4G28110), myb domain protein 41: direct
- RIC7 (AT4G28560), PAK-box/P21-Rho-binding family protein: direct
- PRF4 (AT4G29340), profilin 4: direct
- LCR59 (AT4G30070), low-molecular-weight cysteine-rich 59: direct
- HMA3 (AT4G30120), heavy metal atpase 3: direct
- AT4G34760, SAUR-like auxin-responsive protein family: direct
- BGAL11 (AT4G35010), beta-galactosidase 11: direct
- DAZ3 (AT4G35700), zinc finger (C2H2 type) family protein: direct
- AT4G36210, transmembrane/coiled-coil protein (DUF726): direct
- AT4G36770, UDP-Glycosyltransferase superfamily protein: direct
- MYB87 (AT4G37780), myb domain protein 87: direct
- LECRKA4.2 (AT5G01550), lectin receptor kinase a4.1: direct
- SAUR21 (AT5G01830), ARM repeat superfamily protein: direct
- MC9 (AT5G04200), metacaspase 9: direct
- AT5G04680, Ankyrin repeat family protein: direct
- EXPA2 (AT5G05290), expansin A2: direct
- PYL5 (AT5G05440), Polyketide cyclase/dehydrase and lipid transport superfamily protein: direct
- AT5G07430, Pectin lyase-like superfamily protein: direct
- NAC080 (AT5G07680), NAC domain containing protein 80: direct
- AT5G08460, GDSL-like Lipase/Acylhydrolase superfamily protein: direct
- AT5G09480, hydroxyproline-rich glycoprotein family protein: direct
- AT5G10770, Eukaryotic aspartyl protease family protein: direct
- AT5G10880, tRNA synthetase-related / tRNA ligase-like protein: direct
- cwINV6 (AT5G11920), 6-&1-fructan exohydrolase: direct
- SAG29 (AT5G13170), senescence-associated gene 29: direct
- MPL1 (AT5G14180), Myzus persicae-induced lipase 1: direct
- PHB5 (AT5G14300), prohibitin 5: direct
- MYB66 (AT5G14750), myb domain protein 66: direct
- HB-3 (AT5G15150), homeobox 3: direct
- IPT5 (AT5G19040), isopentenyltransferase 5: direct
- AT5G19710, histidine containing phosphotransfer protein: direct
- EIL2 (AT5G21120), ETHYLENE-INSENSITIVE3-like 2: direct
- NIT4 (AT5G22300), nitrilase 4: direct
- AT5G22990, C2H2-like zinc finger protein: direct
- MYB37 (AT5G23000), myb domain protein 37: direct
- MAM1 (AT5G23010), methylthioalkylmalate synthase 1: direct
- CYP714A1 (AT5G24910), cytochrome P450, family 714, subfamily A, polypeptide 1: direct
- CYP71B11 (AT5G25120), cytochrome p450, family 71, subfamily B, polypeptide 11: direct
- BGLU24 (AT5G28510), beta glucosidase 24: direct
- AT5G37690, SGNH hydrolase-type esterase superfamily protein: direct
- AT5G38100, S-adenosyl-L-methionine-dependent methyltransferases superfamily protein: direct
- RWP1 (AT5G41040), HXXXD-type acyl-transferase family protein: direct
- AT5G41380, CCT motif family protein: direct
- HSFA6A (AT5G43840), heat shock transcription factor A6A: direct
- CRA1 (AT5G44120), RmlC-like cupins superfamily protein: direct
- FLA13 (AT5G44130), FASCICLIN-like arabinogalactan protein 13 precursor: direct
- AT5G44990, Glutathione S-transferase family protein: direct
- AT5G45180, Flavin-binding monooxygenase family protein: direct
- AT5G46770, uncharacterized protein: direct
- RLP56 (AT5G49290), receptor like protein 56: direct
- AT5G50880: direct
- AT5G51650, uncharacterized protein: direct
- AT5G51900, Cytochrome P450 family protein: direct
- CBF4 (AT5G51990), C-repeat-binding factor 4: direct
- AT5G52020, Integrase-type DNA-binding superfamily protein: direct
- AT5G52050, MATE efflux family protein: direct
- SWEET3 (AT5G53190), Nodulin MtN3 family protein: direct
- AT5G53710, uncharacterized protein: direct
- AT5G54020, Cysteine/Histidine-rich C1 domain family protein: direct
- AT5G54030, Cysteine/Histidine-rich C1 domain family protein: direct
- AT5G54620, Ankyrin repeat family protein: direct
- NAC099 (AT5G56620), NAC domain containing protein 99: direct
- XTH25 (AT5G57550), xyloglucan endotransglucosylase/hydrolase 25: direct
- AT5G57570, GCK domain-containing protein: direct
- AT5G57670, Protein kinase superfamily protein: direct
- RR18 (AT5G58080), response regulator 18: direct
- AT5G59060, reverse transcriptase family protein: direct
- AT5G59070, UDP-Glycosyltransferase superfamily protein: direct
- AT5G60260, uncharacterized protein: direct
- AT5G60270, Concanavalin A-like lectin protein kinase family protein: direct
- AT5G61280, Remorin family protein: direct
- AT5G63130, Octicosapeptide/Phox/Bem1p family protein: direct
- AT5G64120, Peroxidase superfamily protein: direct
- PROPEP3 (AT5G64905), elicitor peptide 3 precursor: direct
- AT5G65600, Concanavalin A-like lectin protein kinase family protein: direct
- AT5G66650, calcium uniporter (DUF607): direct
- HEC1 (AT5G67060), basic helix-loop-helix (bHLH) DNA-binding superfamily protein: direct
